Automatic matches of the figure's words to Homo sapiens gene names (unchecked): KRT19, KRT18, SFN, GTSE1, PARP2, BTG2, NR4A1, AURKB, CBX3, SRSF2, HDAC5, BUB1, ERCC1

Caption: Overlapping Networks and Selection of Network #7 for Further Analysis. The 18 networks (A) are displayed and show that they have overlapping functions. Network #7 (B) was selected to show the molecules involved in this particular network. The genes in green indicate downregulation, while red signifies upregulation by TA treatment. The intensity of the color correlates to the degree of down- or upregulation.
Paper: Next generation sequencing and functional pathway analysis to understand the mechanism of action of copper-tolfenamic acid against pancreatic cancer cells. Myrna Hurtado, et al. Process Biochem. ;89:155-164. PMC7384693, F2
Pathway figure: Overlapping Networks and Selection of Network #7 for Further Analysis
